(9Z)-octadecenoyl-CoA + glycine = N-(9Z-octadecenoyl)glycine + CoA + H(+)
Rhea reaction RHEA:51272

Participants:
- (9Z)-octadecenoyl-CoA [oleoyl-CoA(4−)]: CHEBI:57387; formula C39H64N7O17P3S, charge -4; SMILES CCCCCCCC/C=C\CCCCCCCC(=O)SCCNC(=O)CCNC(=O)[C@H](O)C(C)(C)COP(=O)([O-])OP(=O)([O-])OC[C@H]1O[C@@H](n2cnc3c(N)ncnc32)[C@H](O)[C@@H]1OP(=O)([O-])[O-]
- glycine [glycine zwitterion]: CHEBI:57305; formula C2H5NO2, charge 0; SMILES [NH3+]CC(=O)[O-]
- N-(9Z-octadecenoyl)glycine [N-oleoylglycinate]: CHEBI:133992; formula C20H36NO3, charge -1; SMILES CCCCCCCC/C=C\CCCCCCCC(=O)NCC(=O)[O-]
- CoA [coenzyme A(4−)]: CHEBI:57287; formula C21H32N7O16P3S, charge -4; SMILES CC(C)(COP(=O)([O-])OP(=O)([O-])OC[C@H]1O[C@@H](n2cnc3c(N)ncnc32)[C@H](O)[C@@H]1OP(=O)([O-])[O-])[C@@H](O)C(=O)NCCC(=O)NCCS
- H(+) [hydron]: CHEBI:15378; formula H, charge 1; SMILES [H+]
Reaction SMILES (left to right): CCCCCCCC/C=C\CCCCCCCC(=O)SCCNC(=O)CCNC(=O)[C@H](O)C(C)(C)COP(=O)([O-])OP(=O)([O-])OC[C@H]1O[C@@H](N2C=NC3=C2N=CN=C3N)[C@H](O)[C@@H]1OP(=O)([O-])[O-].[NH3+]CC(=O)[O-]>>CCCCCCCC/C=C\CCCCCCCC(=O)NCC(=O)[O-].CC(C)(COP(=O)([O-])OP(=O)([O-])OC[C@H]1O[C@@H](N2C=NC3=C2N=CN=C3N)[C@H](O)[C@@H]1OP(=O)([O-])[O-])[C@@H](O)C(=O)NCCC(=O)NCCS.[H+]
Status: approved, chemically balanced.
Gene Ontology function: GO:0047961 glycine N-acyltransferase activity
Specific form of: a fatty acyl-CoA + glycine = an N-(fatty acyl)-glycine + CoA + H(+) (RHEA:64244)

Enzymes curated in Swiss-Prot (3 proteins, 2 organisms):
- Homo sapiens (Human): GLYATL3, Glycine N-acyltransferase-like protein 3 (Q5SZD4; by similarity); GLYATL2, Glycine N-acyltransferase-like protein 2 (Q8WU03; physiological direction left-to-right; experimental; PMID:20305126)
- Mus musculus (Mouse): Glyatl3, Glycine-N-acyltransferase-like protein 3 (E9Q5L8; physiological direction left-to-right; experimental; PMID:27016726)

Literature: PMID:20305126, PMID:15449956, PMID:27016726
